Pathway figure: The Use of Gene Ontology Term and KEGG Pathway Enrichment for Analysis of Drug Half-Life
Paper: The Use of Gene Ontology Term and KEGG Pathway Enrichment for Analysis of Drug Half-Life. Yu-Hang Zhang, et al. PLoS One. 2016;11(10):e0165496. PMC5079577, F1

Caption: . A figure illustrating how the associations between drugs and GO terms or KEGG pathways were measured.
